MNXR114619: globotriaosylceramide 3-beta-N-acetylgalactosaminyltransferase

Reaction: UDP + iGb4-Cer = iGb3-Cer + UDP-N-acetyl-D-galactosamine
Not balanced or not checked.
Compounds:
- UDP (MNXM1102130; keggG:G10619)
- iGb4-Cer (MNXM738353; keggG:G00392)
- iGb3-Cer (MNXM1107247; keggG:G00403)
- UDP-N-acetyl-D-galactosamine (MNXM730213; keggG:G10611)
EC numbers: 2.4.1.79 (globotriaosylceramide 3-beta-N-acetylgalactosaminyltransferase)

The same reaction in each source database:
- KEGG R11321: UDP-N-acetyl-D-galactosamine + iGb3-Cer <=> UDP + iGb4-Cer
